4 reactions in ModelSEED biochemistry, ordered through shared intermediates.

1. L-2,4-diaminobutyrate:2-oxoglutarate 4-aminotransferase (rxn04786): L-Glutamate + L-Aspartate4-semialdehyde <=> 2-Oxoglutarate + L-2,4-Diaminobutyrate. EC 2.6.1.-, 2.6.1.76
2. N2-acetyl-L-2,4-diaminobutanoate amidohydrolase (rxn16642): H2O + N-alpha-Acetyl-L-2,4-diaminobutyrate <=> Acetate + L-2,4-Diaminobutyrate. EC 3.5.1.-, 3.5.1.125; dG'0 -3.3 +/- 0.6 kcal/mol (eQuilibrator)
3. R09800 (rxn16641): H2O + Ectoine => N-alpha-Acetyl-L-2,4-diaminobutyrate. EC 3.5.4.44
4. L-Aspartate-4-semialdehyde:NAD+ oxidoreductase (rxn16646): H2O + NAD + L-Aspartate4-semialdehyde => NADH + L-Aspartate + 2 H+. EC 1.2.1.-, 1.2.1.M5

The MetaCyc pathway above is ectoine degradation.
Classes: Amine and Polyamine Degradation; Degradation/Utilization/Assimilation